Trigger enzymes of the PTS that control the activity of PRD-containing transcription factors

Organism: Bacillus subtilis 168
Source: SubtiWiki functional category

Genes and their functions:
- bglP (BSU_39270): beta-glucoside uptake and phosphorylation, control of licT activity
   product: beta-glucoside permease of the phosphotransferase system
   EC: 2.7.1.69
   localization: cell membrane [PMID 23475962]
- levE (BSU_27060): fructose uptake and phosphorylation, control of levR activity
   product: fructose-specific PTS, EII component
   EC: 2.7.1.69
   reaction: D-fructose + Nπ-phospho-L-histidyl-[protein] => D-fructose 1-phosphate + L-histidyl-[protein] (according to UniProt)
   localization: cytoplasm [PMID 2117666]
- licB (BSU_38590): lichenan uptake and phosphorylation, control of LicR activity
   product: lichenan-specific PTS, EIIB component
   EC: 2.7.1.69
   modification: phosphorylation on Ser-37 [PMID 17218307]
   localization: cytoplasm (according to Swiss-Prot)
- manP (BSU_12010): mannose uptake and phosphorylation, control of manR activity
   product: mannose-specific PTS, EIIBCA
   reaction: transport  and concomitant phosphorylation of mannose; D-mannose + Nπ-phospho-L-histidyl-[protein] => D-mannose 6-phosphate + L-histidyl-[protein] (according to UniProt)
   modification: phosphorylation on Ser-365 [PMID 17218307]
   localization: cell membrane (according to UniProt)
- mtlA (BSU_03981): mannitol uptake and phosphorylation, control of mtlR activity
   product: mannitol-specific PTS, EIICB
   EC: 2.7.1.69
   reaction: D-mannitol + Nπ-phospho-L-histidyl-[protein] => D-mannitol 1-phosphate + L-histidyl-[protein] (according to UniProt)
   modification: phosphorylation on Ser-559 [PMID 17218307]
   localization: cell membrane (according to UniProt)
- ptsG (BSU_13890): glucose transport and phosphorylation, control of glcT activity
   product: glucose permease, trigger enzyme
   EC: 2.7.1.69
   reaction: transport and phosphorylation of glucose, receives a phosphate from HPr]] at the IIA domain (His-620), the phosphate group is then transferred to the IIB domain (Cys-461) an finally to the incoming glucose. In the absence of glucose, PtsG phosphorylates and thereby inactivates the transcriptional antiterminator glcT.; D-glucose + Nπ-phospho-L-histidyl-[protein] => D-glucose-6-P + L-histidyl-[protein] (according to UniProt)
   modification: transient  phosphorylation (HPr]]-dependent) on His-620, then internal phosphotransfer from His-620 to Cys-461
   localization: membrane protein [PMID 18763711]
- sacP (BSU_38050): sucrose uptake and phosphorylation, control of sacT activity
   product: sucrose-specific PTS permease, EIIBC component
   EC: 2.7.1.69
   localization: cell membrane (according to UniProt)
- sacX (BSU_38410): sucrose uptake and phosphorylation, control of sacY activity
   product: sucrose-specific PTS permease, EIIBC component
   EC: 2.7.1.69
   localization: cell membrane (according to UniProt)

Parent categories: Information processing > Regulation of gene expression > Trigger enzyme
